Reaction: 1-methylnicotinamide (MNXM2172) + 2 O2 (MNXM735438) + 2 H2O (WATER) = N-methyl-4-pyridone-3-carboxamide (MNXM63841) + N-methyl-6-pyridone-3-carboxamide (MNXM63843) + 2 H2O2 (MNXM732620)
Not balanced or not checked.

The same reaction in each source database:
- SABIO-RK: 2 H2O + 2 O2 + 1-Methylnicotinamide = 2 H2O2 + N1-Methyl-2-pyridone-5-carboxamide + N1-Methyl-4-pyridone-5-carboxamide
- ModelSEED: 2 H2O + 2 O2 + 1-Methylnicotinamide = 2 H2O2 + N'-Methyl-2-pyridone-5-carboxamide + 1-Methyl-4-pyridone-3-carboximide

Names: Aldehyde:oxygen oxidoreductase; xanthine oxidase; aldehyde oxidase
EC numbers: 1.17.3.2 (xanthine oxidase); 1.2.3.1 (aldehyde oxidase)
Source identifiers: SABIO-RK 3815, ModelSEED rxn02859
MetaNetX MNXR132712
